Fructose Metabolism (SMP0002314, PW002390)

Organism: Saccharomyces cerevisiae
Category: Metabolite Pathway / Metabolic

Summary:
The biosynthesis of fructose has multiple point of origin: -Sucrose is metabolized by an invertase resulting in the release of B-D-fructofuranose and D-glucopyranose. D-glucopyranose is then phosphorylated through a ATP driven glucokinase resulting in the release of a hydrogen ion, ADP and D-glucopyranose 6-phosphate. The latter compound is then isomerized through a D-glucopyranose 6-phosphate isomerase resulting in the release of a B-D-fructofuranose 6-phosphate -Sucrose is metabolized by an invertase resulting in the release of B-D-fructofuranose and D-glucopyranose. B-D-fructofuranoseis phosphorylated through an ATP driven fructokinase resulting in the release of B-D-fructofuranose 6-phosphate. -D-sorbitol reacts with sorbitol dehydrogenase resulting in the release of keto-D-fructose.The latter compound reacts spontaneously in B-D-fructofuranose. The latter compound is then phosphorylated through a fructokinase resulting in the release of B-D-fructofuranose 6-phosphate -Sucrose 6-phosphate reacts with an invertase resulting in the release of B-D-fructofuranose and B-D-glucose 6-phosphate. The latter compound is then phosphorylated through a fructokinase resulting in the release of B-D-fructofuranose 6-phosphate The degradation of B-D-fructofuranose 6-phosphate starts with the phosphorylation of B-D-fructofuranose 6-phosphate through a 6-phosphofructo-2-kinase resulting in the release of B-D-fructose 2,6-bisphosphate that can be latter incorporated into glycolysis

Proteins:
Glucose-6-phosphate isomerase (PGI1, P12709); Hexokinase 2 (HXK2, P04807); Hexokinase I (HXK1, P04806); 6-phosphofructo-2-kinase subunit II (PFK27, Q12471); 6-phosphofructose-2-kinase subunit I (PFK26, P40433); Sorbitol Dehydrogenase (SOR1, P35497); Invertase (SUC2, P00724); fructose-2,6-bisphosphatase (FBP26, P32604); Putative glucokinase-2 (EMI2, Q04409)

Metabolites:
Adenosine diphosphate; Adenosine triphosphate; D-Fructose 2,6-bisphosphate; Glucose 6-phosphate; Hydrogen Ion; NAD; NADH; Phosphate; Sorbitol; Sucrose; Water; keto-D-fructose; sucrose-6-phosphate; α-D-Glucose; β-D-Fructose 6-phosphate; β-D-Glucose 6-phosphate; β-D-fructofuranose; β-D-fructofuranose 6-phosphate

Reactions:
1. sucrose-6-phosphate + Water => β-D-fructofuranose + β-D-Glucose 6-phosphate; catalyst: Invertase (SUC2); EC 3.2.1.26
2. β-D-fructofuranose + Adenosine triphosphate => β-D-Fructose 6-phosphate + Hydrogen Ion + Adenosine triphosphate; catalyst: Fructokinase (HXK2, HXK1); EC 2.7.1.1
3. Water + Sucrose => β-D-fructofuranose + α-D-Glucose; catalyst: Invertase (SUC2)
4. α-D-Glucose + Adenosine triphosphate => Adenosine diphosphate + Hydrogen Ion + Glucose 6-phosphate; catalyst: Putative glucokinase-2 (EMI2)
5. Glucose 6-phosphate => β-D-fructofuranose 6-phosphate; catalyst: Glucose-6-phosphate isomerase (PGI1); EC 5.3.1.9
6. β-D-fructofuranose 6-phosphate + Adenosine triphosphate => Adenosine diphosphate + D-Fructose 2,6-bisphosphate + Hydrogen Ion; catalyst: 6-phosphofructose-2-kinase (PFK26, PFK27); EC 2.7.1.105
7. Water + D-Fructose 2,6-bisphosphate => β-D-fructofuranose 6-phosphate + Phosphate; catalyst: fructose-2,6-bisphosphatase (FBP26); EC 3.1.3.46
8. NAD + Sorbitol => NADH + keto-D-fructose + Hydrogen Ion; catalyst: Sorbitol Dehydrogenase (SOR1); EC 1.1.1.14
9. keto-D-fructose => β-D-fructofuranose; spontaneous

Linked pathways:
Endocytosis

References:
PMID 4963242, PMID 13172188, PMID 9467897, PMID 1657152, PMID 11165514, PMID 7574501, PMID 8125328, PMID 8641269, PMID 24374639, PMID 3908224, PMID 3003701, PMID 7670463, PMID 3905511, PMID 8972578, PMID 9169870, PMID 8861205, PMID 8896270, PMID 9169874, PMID 1322693